Relations of Homo sapiens MIR4435-1 in Comparative Toxicogenomics Database, through Pathway Commons

MIR4435-1 is affected by sodium arsenite [PMID 34032870].